Strategies for GD T cell based immunotherapy
γδ T cell therapy for the treatment of non-small cell lung cancer. Kazuhiro Kakimi, et al. Transl Lung Cancer Res. 2014 Feb;3(1):23-33. PMC4367606, F3

Strategies for γδ T cell based immunotherapy. Left panel, the adoptive cell transfer of in vitro expanded γδ T cells. Right panel, the in vivo activation of γδ T cells by phosphoantigens (e.g., BrHPP) or aminobisphosphonates and low-dose IL-2. The concomitant injection of aminobisphosphonate leads to intracellular accumulation of IPP/ApppI in tumor cells by blocking the mevalonate pathway, resulting in the sensitization of tumor cells to γδ T cells. Abbreviations: BrHPP, phosphorylated bromohydrin; IL-2, interleukin-2; IPP, isopentenyl pyrophosphate.
